EC 2.3.1.155: acetyl-CoA C-myristoyltransferase

Other names: 3-oxopalmitoyl-CoA-CoA acetyltransferase; 3-oxopalmitoyl-CoA hydrolase; myristoyl-CoA C-acetyltransferase
Class: Transferases (EC 2.-.-.-) > Acyltransferases (EC 2.3.-.-) > Transferring groups other than amino-acyl groups (EC 2.3.1.-)
Reaction catalysed:
- tetradecanoyl-CoA + acetyl-CoA = 3-oxohexadecanoyl-CoA + CoA
Rhea reactions: tetradecanoyl-CoA + acetyl-CoA = 3-oxohexadecanoyl-CoA + CoA (RHEA:18161)
Comments:
- A peroxisomal enzyme involved in branched chain fatty acid beta-oxidation in peroxisomes.
- It differs from EC 2.3.1.154 in not being active toward 3-oxopristanoyl-CoA.
Pathways recorded on its proteins:
- Lipid metabolism; peroxisomal fatty acid beta-oxidation (5)

Swiss-Prot proteins (11 in 6 organisms):
- Bos taurus (Bovine): SCP2 (P07857)
- Gallus gallus (Chicken): SCP2 (Q07598)
- Homo sapiens (Human): SCP2 (P22307), ACAA1 (P09110)
- Mus musculus (Mouse): Scp2 (P32020), Acaa1a (Q921H8), Acaa1b (Q8VCH0)
- Oryctolagus cuniculus (Rabbit): SCP2 (O62742)
- Rattus norvegicus (Rat): Scp2 (P11915), Acaa1a (P21775), Acaa1b (P07871)
